Pathway figure: Leukocyte recruitment to sites of injury/infection: dominant role of ROS
Paper: Role of reactive oxygen and nitrogen species in the vascular responses to inflammation. Peter R. Kvietys, et al. Free Radic Biol Med. ;52(3):556-592. PMC3348846, F2
Text mining of the figure suggests these Homo sapiens genes: TLR4, HMGB1, VCAM1, ICAM1

Caption: Leukocyte recruitment to sites of injury/infection: dominant role of ROS. (A) Activation of macrophages by infection/injury. PAMPs (e.g., LPS) generated by infection and DAMPs (e.g., HMGB1) generated by stressed/necrotic cells serve as ligands for TLR and RAGE on interstitial sentinel cells (e.g., macrophages). Ligation of these receptors results in activation of NADPH oxidase (NOX), which generates ROS (superoxide and its dismutation product H2O2) (red pathway). ROS can be (1) exported into the interstitium to affect adjacent endothelial cells and (2) further activate NOX (e.g., via an NF-κB pathway) leading to the generation of additional ROS (feed-forward mechanism). Activation of NF-κB can also increase iNOS levels, which results in NO generation (blue pathway). NO can dampen the inflammatory response by interacting with superoxide within macrophages or adjacent cells. (B) Rapid and delayed phases of endothelial activation. Endothelial cells are activated by the proinflammatory milieu (chemokines, cytokines, ROS, LPS, HMGB1). Rapid activation (NF-κB independent) of endothelial cells by chemokines and ROS results in further ROS generation via NOX (red pathways). Endothelial ROS contribute to adhesion molecule expression (P-selectin), which facilitates leukocyte rolling. ROS have also been implicated in endothelial cell generation of leukocyte activators (e.g., PAF and CXCL8), which are sequestered within the glycocalyx and facilitate leukocyte adhesion to the endothelium. Leukocyte adhesion to endothelium results in the clustering of endothelial adhesion molecules (docking structures). The resultant cell signaling disrupts adherens junctions (AJ) via NOX-derived ROS and facilitates leukocyte TEM. Delayed activation (NF-κB dependent) of endothelium reinforces the leukocyte–endothelial adhesive interactions via continued and amplified generation of ROS, chemokines, and cytokines via the NF-κB pathway.
